A drug

Properties
* Formula: C18H22O
* Exact mass: 254.1671
* Mol weight: 254.37

Efficacy
* Ultraviolet screen (absorber)

This drug is Enzacamene (USP/INN).
KEGG drug D04013
Also called: Eusolex (TN)

Cross-references
* CAS: 36861-47-9
* PubChem: 47205987
* LigandBox: D04013
* J-GLOBAL: J268.822K
